L-histidine biosynthesis in Rhizobium johnstonii (strain DSM 114642 / LMG 32736 / 3841) (Rhizobium leguminosarum bv. viciae)

Class: Amino-acid biosynthesis

Sub-pathway: L-histidine from 5-phospho-alpha-D-ribose 1-diphosphate
Step 1 of 9: ATP phosphoribosyltransferase regulatory subunit, gene hisZ (RL0878), UniProt Q1MKX9
  Location: Cytoplasm
  Function: Required for the first step of histidine biosynthesis. May allow the feedback regulation of ATP phosphoribosyltransferase activity by histidine.
  Evidence for the pathway: by sequence model
Step 2 of 9: Phosphoribosyl-ATP pyrophosphatase, gene hisE (RL0041), UniProt Q1MNF9, EC 3.6.1.31
  1-(5-phospho-beta-D-ribosyl)-ATP + H2O = 1-(5-phospho-beta-D-ribosyl)-5'-AMP + diphosphate + H(+) [RHEA:22828]
  Location: Cytoplasm
  Evidence for the pathway: by sequence model
Step 3 of 9: Phosphoribosyl-AMP cyclohydrolase, gene hisI (RL2532), UniProt Q1MGA3, EC 3.5.4.19
  1-(5-phospho-beta-D-ribosyl)-5'-AMP + H2O = 1-(5-phospho-beta-D-ribosyl)-5-[(5-phospho-beta-D-ribosylamino)methylideneamino]imidazole-4-carboxamide [RHEA:20049]
  Cofactors: Mg(2+), Zn(2+)
  Location: Cytoplasm
  Evidence for the pathway: by sequence model
Step 4 of 9: 1-(5-phosphoribosyl)-5-[(5-phosphoribosylamino)methylideneamino] imidazole-4-carboxamide isomerase, gene hisA (RL0043), UniProt Q1MNC1, EC 5.3.1.16
  1-(5-phospho-beta-D-ribosyl)-5-[(5-phospho-beta-D-ribosylamino)methylideneamino]imidazole-4-carboxamide = 5-[(5-phospho-1-deoxy-D-ribulos-1-ylimino)methylamino]-1-(5-phospho-beta-D-ribosyl)imidazole-4-carboxamide [RHEA:15469]
  Location: Cytoplasm
  Evidence for the pathway: by sequence model
Step 6 of 9: Imidazoleglycerol-phosphate dehydratase, gene hisB (RL0048), UniProt Q1MNB6, EC 4.2.1.19
  D-erythro-1-(imidazol-4-yl)glycerol 3-phosphate = 3-(imidazol-4-yl)-2-oxopropyl phosphate + H2O [RHEA:11040]
  Location: Cytoplasm
  Evidence for the pathway: by sequence model
